MNXR200541: arabinogalactan exo alpha-(1,3)-alpha-D-galactosyl-(1->3)-L-arabinofuranosidase (non-reducing end)

Reaction: alpha-D-Galp-(1->3)-L-Araf + alpha-L-Rha-(1->3)-beta-D-GlcA-(1->6)-[alpha-L-Araf-(1->4)-]beta-D-Gal-(1->6)-D-Gal = alpha-D-Gal-(1->3)-alpha-L-Araf-(1->3)-[alpha-L-Araf-(1->4)-]-[alpha-L-Rha-(1->3)-beta-D-GlcA-(1->6)-]beta-D-Gal-(1->6)-D-Gal + H2O
Mass and charge balanced.
Compounds:
- alpha-D-Galp-(1->3)-L-Araf (MNXM1559484; metacycM:CPD-24484), C11H20O10, charge 0, SMILES OC[C@@H]1OC(O)[C@H](O)[C@H]1O[C@H]1O[C@H](CO)[C@H](O)[C@H](O)[C@H]1O
- alpha-L-Rha-(1->3)-beta-D-GlcA-(1->6)-[alpha-L-Araf-(1->4)-]beta-D-Gal-(1->6)-D-Gal (MNXM1560156; metacycM:CPD-26654), C29H47O25, charge -1, SMILES C[C@@H]1O[C@@H](O[C@@H]2[C@@H](O)[C@H](OC[C@H]3O[C@@H](OC[C@H]4OC(O)[C@H](O)[C@@H](O)[C@H]4O)[C@H](O)[C@@H](O)[C@H]3O[C@@H]3O[C@@H](CO)[C@H](O)[C@H]3O)O[C@H](C(=O)[O-])[C@H]2O)[C@H](O)[C@H](O)[C@H]1O
- alpha-D-Gal-(1->3)-alpha-L-Araf-(1->3)-[alpha-L-Araf-(1->4)-]-[alpha-L-Rha-(1->3)-beta-D-GlcA-(1->6)-]beta-D-Gal-(1->6)-D-Gal (MNXM1560155; metacycM:CPD-26653), C40H65O34, charge -1, SMILES C[C@@H]1O[C@@H](O[C@@H]2[C@@H](O)[C@H](OC[C@H]3O[C@@H](OC[C@H]4OC(O)[C@H](O)[C@@H](O)[C@H]4O)[C@H](O)[C@@H](O[C@@H]4O[C@@H](CO)[C@H](O[C@H]5O[C@H](CO)[C@H](O)[C@H](O)[C@H]5O)[C@H]4O)[C@H]3O[C@@H]3O[C@@H](CO)[C@H](O)[C@H]3O)O[C@H](C(=O)[O-])[C@H]2O)[C@H](O)[C@H](O)[C@H]1O
- H2O (WATER; mnx:WATER), H2O, charge 0, SMILES [H]O[H]
EC numbers: 3.2.1.215 (arabinogalactan exo alpha-(1,3)-alpha-D-galactosyl-(1->3)-L-arabinofuranosidase (non-reducing end))

The same reaction in each source database:
- MetaCyc RXN-24107: alpha-D-Gal-(1->3)-alpha-L-Araf-(1->3)-[alpha-L-Araf-(1->4)-]-[alpha-L-Rha-(1->3)-beta-D-GlcA-(1->6)-]beta-D-Gal-(1->6)-D-Gal + H2O => alpha-L-Rha-(1->3)-beta-D-GlcA-(1->6)-[alpha-L-Araf-(1->4)-]beta-D-Gal-(1->6)-D-Gal + alpha-D-Galp-(1->3)-L-Araf
